Curated model of A. baumannii ATCC 19606 (BioModels MODEL2406250008): DSER transport
Organism: Acinetobacter baumannii ATCC 19606 = CIP 70.34 = JCM 6841
1 reaction.

- External D-Serine [extracellular] + External H+ [extracellular] -> D-Serine [cytoplasm] + H+ [cytoplasm]. D-Serine:proton symporter, no gene assigned.